NAD(+) biosynthesis in Pectobacterium carotovorum subsp. carotovorum (strain PC1)

Class: Cofactor biosynthesis

Sub-pathway: NAD(+) from deamido-NAD(+) (ammonia route)
Step 1 of 1: NH(3)-dependent NAD(+) synthetase, gene nadE (PC1_1898), UniProt C6DFZ6, EC 6.3.1.5
  deamido-NAD(+) + NH4(+) + ATP = AMP + diphosphate + NAD(+) + H(+) [RHEA:21188]
  Function: Catalyzes the ATP-dependent amidation of deamido-NAD to form NAD. Uses ammonia as a nitrogen source.
  Evidence for the pathway: by sequence model

Sub-pathway: nicotinate D-ribonucleotide from nicotinate
Step 1 of 1: Nicotinate phosphoribosyltransferase, gene pncB (PC1_1786), UniProt C6DFB8, EC 6.3.4.21
  5-phospho-alpha-D-ribose 1-diphosphate + nicotinate + ATP + H2O = nicotinate beta-D-ribonucleotide + ADP + phosphate + diphosphate [RHEA:36163]
  Function: Catalyzes the synthesis of beta-nicotinate D-ribonucleotide from nicotinate and 5-phospho-D-ribose 1-phosphate at the expense of ATP.
  Evidence for the pathway: by sequence model

Sub-pathway: quinolinate from iminoaspartate
Step 1 of 1: Quinolinate synthase, gene nadA (PC1_1254), UniProt C6DCF2, EC 2.5.1.72
  iminosuccinate + dihydroxyacetone phosphate => quinolinate + phosphate + 2 H2O + H(+) [RHEA:25888]
  Cofactors: [4Fe-4S] cluster
  Location: Cytoplasm
  Function: Catalyzes the condensation of iminoaspartate with dihydroxyacetone phosphate to form quinolinate.
  Evidence for the pathway: by sequence model
